Energy Metabolism:Sulfur metabolism in an organism that the file does not name
Subsystem of OptFlux repository model iCY1106, a genome-scale metabolic model of an organism that the file does not name. It holds 9 reactions and 8 genes.

1. phosphoadenylyl-sulfate reductase (thioredoxin), EC 1.8.4.8
   reduced thioredoxin + 3'-phospho-5'-adenylyl sulfate => sulfite + oxidized thioredoxin + adenosine 3',5'-bisphosphate  (cytoplasm)
   Genes: MA-111-23

2. 3(2),5-bisphosphate nucleotidase, EC 3.1.3.7
   H2O + adenosine 3',5'-bisphosphate => orthophosphate + adenosine 5'-monophosphate  (cytoplasm)
   Genes: MA-153-455

3. Sulfite reductase (NADPH), EC 1.8.1.2
   3 H+ + 3 NADPH + sulfite => 3 H2O + 3 NADP+ + hydrogen sulfide  (cytoplasm)
   Genes: (MA-184-562) or (MA-213-330)

4. sulfite oxidase, EC 1.8.3.1
   H2O + oxygen + sulfite => H+ + hydrogen peroxide + sulfate  (cytoplasm)
   Genes: MA-213-366

5. sulfate adenylyltransferase, EC 2.7.7.4
   adenosine 5'-triphosphate + H+ + sulfate => diphosphate + 5'-adenylyl sulfate  (cytoplasm)
   Genes: MA-101-248

6. non-enzymatic
   thiosulfate <=> sulfite + sulfur  (cytoplasm)

7. cystathionine gamma-synthase, EC 2.5.1.48
   l-cysteine + o-succinyl-l-homoserine => H+ + succinate + Cystathionine  (cytoplasm)
   Genes: MA-162-360

8. cystathionine beta-lyase, EC 4.4.1.8
   H2O + Cystathionine => pyruvate + ammonia + l-homocysteine  (cytoplasm)
   Genes: MA-189-215

9. Acetyl-CoA:L-serine O-acetyltransferase, EC 2.3.1.30
   acetyl coenzyme a + l-serine => CoA + o-acetyl-l-serine  (mitochondrion)